Candidate Homo sapiens genes, from OCR of the figure and alias matching: MAML2, NUTM1, CAMTA1

Caption: Protein schematics showing the structures and domains of YAP/TAZ proteins (left) and common fusion partners in specific cancers (right). The location of frequent fusion breaks are denoted (red dashed lines), with common fusions and associated cancer types highlighted in red resulting in chimeric transcription factors. TAZ is encoded by WWTR1. Abbreviations: AD, acidic domain; ANK, ankyrin repeat region; bHLH, basic helix–loop–helix; CC, coiled-coil domain; CG-1, CG-1 DNA-binding domain; Glut, glutamine-rich region; IQ, IQ calmodulin-binding motif; LZ, leucine zipper; MAML, mastermind-like domain; PDZ, PDZ-binding domain; Prol, proline-rich region; ser, serine-rich region; TIG, transcription factor immunoglobulin domain.
Paper: The Hippo pathway in cancer: YAP/TAZ and TEAD as therapeutic targets in cancer. Richard Cunningham, et al. Clin Sci (Lond). 2022 Feb;136(3):197-222. PMC8819670, F2
Pathway figure: YAP/TAZ fusion partners and associated cancers
